Acyl-CoA desaturase (gene SCD, UniProt O00767, HMDBP00313, locus 10q24.31); also called Delta(9)-desaturase, Fatty acid desaturase, Stearoyl-CoA desaturase, Delta-9 desaturase

Organism: Homo sapiens
EC: 1.14.19.1
Location: Endoplasmic reticulum membrane; Multi-pass membrane protein (Probable)
General function: Involved in oxidoreductase activity
Specific function: Terminal component of the liver microsomal stearyl-CoA desaturase system, that utilizes O(2) and electrons from reduced cytochrome b5 to catalyze the insertion of a double bond into a spectrum of fatty acyl-CoA substrates including palmitoyl-CoA and stearoyl-CoA.
Domains: FA_desaturase (PF00487)

Reactions:
Stearoyl-CoA+ferrocytochrome b5 + Oxygen + Hydrogen Ion = Oleoyl-CoA+ferricytochrome b5 + Water (experimental data; R02222)

Associated metabolites:
Fe2+; Stearoyl-CoA; Oleoyl-CoA; Oxygen; Water; Palmityl-CoA; Heptadecanoyl CoA; Eicosanoyl-CoA; Acetyl-CoA; Propionyl-CoA; Butyryl-CoA; Pentanoyl-CoA; Heptanoyl-CoA; Octanoyl-CoA; Nonanoyl-CoA; Decanoyl-CoA (n-C10:0CoA); Undecanoyl-CoA; Lauroyl-CoA; Tetracosanoyl-CoA; Crotonoyl-CoA; Glutaconyl-CoA; trans-2-Hexenoyl-CoA; (2E)-Octenoyl-CoA; (2E)-Decenoyl-CoA; (2E)-Tetradecenoyl-CoA; 3Z-dodecenoyl-CoA; (2E)-Dodecenoyl-CoA; Isobutyryl-CoA; 2-Methylhexanoyl-CoA; Isovaleryl-CoA; Pristanoyl-CoA; 2-Methylbutyryl-CoA; Acrylyl-CoA; (2E)-Hexadecenoyl-CoA; trans-Octadec-2-enoyl-CoA; Hexanoyl-CoA; Hydrogen Ion

Pathways:
Biosynthesis of unsaturated fatty acids (map01040); PPAR signaling pathway (map03320)

Gene Ontology:
Biological process: fatty acid biosynthetic process
Cellular component: endoplasmic reticulum membrane; endoplasmic reticulum; integral to membrane
Component: membrane; endoplasmic reticulum; intracellular membrane-bounded organelle; membrane-bounded organelle; organelle; cell part
Function: cation binding; oxidoreductase activity, acting on paired donors, with oxidation of a pair of donors resulting in the reduction of molecular oxygen to two molecules of water; ion binding; metal ion binding; binding; catalytic activity; transition metal ion binding; oxidoreductase activity; stearoyl-coa 9-desaturase activity; oxidoreductase activity, acting on paired donors, with incorporation or reduction of molecular oxygen; iron ion binding
Molecular function: iron ion binding; stearoyl-CoA 9-desaturase activity
Process: metabolic process; primary metabolic process; oxidation reduction; cellular metabolic process; organic acid metabolic process; oxoacid metabolic process; carboxylic acid metabolic process; monocarboxylic acid metabolic process; fatty acid metabolic process; fatty acid biosynthetic process; lipid metabolic process

References:
PMID 14702039, PMID 15489334, PMID 18691976, PMID 15164054, PMID 19892738, PMID 10229681, PMID 11415448, PMID 7909540